Pathway: (R)-pantothenate biosynthesis
Organism: Francisella tularensis subsp. novicida (strain ATCC 15482 / CCUG 33449 / U112)

Class: Cofactor biosynthesis

Sub-pathway: (R)-pantoate from 3-methyl-2-oxobutanoate
Step 1 of 2: 3-methyl-2-oxobutanoate hydroxymethyltransferase, gene panB (FTN_1352), UniProt A0Q7L2, EC 2.1.2.11
  (6R)-5,10-methylene-5,6,7,8-tetrahydrofolate + 3-methyl-2-oxobutanoate + H2O = 2-dehydropantoate + (6S)-5,6,7,8-tetrahydrofolate [RHEA:11824]
  Cofactors: Mg(2+)
  Location: Cytoplasm
  Evidence for the pathway: by sequence model

Sub-pathway: beta-alanine from L-aspartate
Step 1 of 1: Aspartate 1-decarboxylase, gene panD (FTN_1354), UniProt A0Q7L4, EC 4.1.1.11
  L-aspartate + H(+) = beta-alanine + CO2 [RHEA:19497]
  Cofactors: pyruvate
  Location: Cytoplasm
  Evidence for the pathway: by sequence model

Sub-pathway: (R)-pantothenate from (R)-pantoate and beta-alanine
Step 1 of 1: Pantothenate synthetase, gene panC (FTN_1353), UniProt A0Q7L3, EC 6.3.2.1
  (R)-pantoate + beta-alanine + ATP = (R)-pantothenate + AMP + diphosphate + H(+) [RHEA:10912]
  Location: Cytoplasm
  Function: Catalyzes the condensation of pantoate with beta-alanine in an ATP-dependent reaction via a pantoyl-adenylate intermediate.
  Evidence for the pathway: by sequence model
